Curated chemical-gene interactions, Comparative Toxicogenomics Database
Organism: Rattus norvegicus

Interactions in context:
- 1H-(1,2,4)oxadiazolo(4,3-a)quinoxalin-1-one inhibits the reaction [the compound results in increased activity of [GUCY1A1 protein binds to GUCY1B1 protein]] (PMID 17050951)
- the compound results in increased activity of [GUCY1A1 protein binds to GUCY1B1 protein] (PMID 17050951)
- Nitroprusside promotes the reaction [the compound results in increased activity of [GUCY1A1 protein binds to GUCY1B1 protein]] (PMID 17050951)

Compound: 3-(2-(2,2-dimethylpropylsulfanyl)pyridin-3-yl)-N-(3-hydroxycyclohexyl)acrylamide (MeSH C515661)
